# Sulfite + Sulfur <=> Thiosulfate
KEGG reaction R00864

Equation
Sulfite + Sulfur <=> Thiosulfate

Compounds
* Sulfur (C00087, S)
* Sulfite (C00094, H2SO3)
* Thiosulfate (C00320, HS2O3)

Substrate-product pairs
* Sulfite / Thiosulfate (RC02813)
* Sulfur / Thiosulfate (RC02823)

Comment
* non-enzymatic
